a trans-delta2-cis-delta19-C38:2-[acp] (cpd28612) in ModelSEED biochemistry

formula C52H96N3O9PR2S, charge 0; SMILES *[NH2+][C@@H](COP(=O)([O-])OCC(C)(C)[C@@H](O)C(=O)NCCC(=O)NCCSC(=O)/C=C/CCCCCCCCCCCCCCC/C=C\CCCCCCCCCCCCCCCCCC)C(*)=O

Synonyms: trans-D2-cis-D19-C38-ACPs

MetaCyc trans-D2-cis-D19-C38-ACPs

Formed in:
- a cis-delta19-3-hydroxyC38:1-[acp] <=> H2O + a trans-delta2-cis-delta19-C38:2-[acp] (rxn26539)
Consumed in:
- NADH + H+ + a trans-delta2-cis-delta19-C38:2-[acp] <=> NAD + a cis-delta19-C38:1-[acp] (rxn26541, EC 1.3.1.10)